H2AC18: pathway-derived functional interactions
Reactome functional interaction network. Organism: Homo sapiens.

- H2AC18 is acted on by [expression control] POU2F1.